Air Pollutants (part 42 of 49)
Mus musculus, Comparative Toxicogenomics Database, MeSH D000393

- [Air Pollutants results in increased abundance of Ozone] which results in increased expression of TBC1D31 mRNA (PMID 34911549)
- [Air Pollutants results in increased abundance of Particulate Matter] which results in increased expression of TBC1D5 mRNA (PMID 32579111)
- [Air Pollutants results in increased abundance of [Ozone co-treated with Soot]] which results in increased expression of TBC1D7 mRNA (PMID 34911549)
- [Air Pollutants results in increased abundance of Particulate Matter] which results in increased expression of TBCB mRNA (PMID 32579111)
- [Air Pollutants results in increased abundance of Particulate Matter] which results in decreased expression of TBK1 mRNA (PMID 20932730)
- [Air Pollutants results in increased abundance of [Ozone co-treated with Soot]] which results in decreased expression of TBKBP1 mRNA (PMID 34911549)
- [Air Pollutants results in increased abundance of [Ozone co-treated with Soot]] which results in increased expression of TBL2 mRNA (PMID 34911549)
- [Air Pollutants results in increased abundance of Ozone] which results in increased expression of TBL2 mRNA (PMID 34911549)
- [Air Pollutants results in increased abundance of Ozone] which results in decreased expression of TBX18 mRNA (PMID 34911549)
- [Air Pollutants results in increased abundance of [Ozone co-treated with Soot]] which results in decreased expression of TBX2 mRNA (PMID 34911549)
- [Air Pollutants results in increased abundance of Ozone] which results in decreased expression of TBX2 mRNA (PMID 34911549)
- [Air Pollutants results in increased abundance of [Ozone co-treated with Soot]] which results in decreased expression of TBX21 mRNA (PMID 34911549)
- [Air Pollutants results in increased abundance of [Ozone co-treated with Soot]] which results in decreased expression of TBX3 mRNA (PMID 34911549)
- [Air Pollutants results in increased abundance of [Ozone co-treated with Soot]] which results in decreased expression of TBX4 mRNA (PMID 34911549)
- [Air Pollutants results in increased abundance of [Ozone co-treated with Soot]] which results in decreased expression of TBX5 mRNA (PMID 34911549)
- [Air Pollutants results in increased abundance of Ozone] which results in decreased expression of TBX6 mRNA (PMID 27106289)
- [Air Pollutants results in increased abundance of [Ozone co-treated with Soot]] which results in increased expression of TC2N mRNA (PMID 34911549)
- [Air Pollutants results in increased abundance of Ozone] which results in increased expression of TC2N mRNA (PMID 34911549)
- [Air Pollutants results in increased abundance of Ozone] which results in decreased expression of TCAP mRNA (PMID 34911549)
- [Air Pollutants results in increased abundance of Particulate Matter] which results in increased expression of TCAP mRNA (PMID 32780721)
- [Air Pollutants results in increased abundance of Particulate Matter] which results in increased expression of TCEAL1 mRNA (PMID 32579111)
- [Air Pollutants results in increased abundance of Ozone] which results in decreased expression of TCEAL3 mRNA (PMID 34911549)
- [Air Pollutants results in increased abundance of Particulate Matter] which results in increased expression of TCEAL8 mRNA (PMID 32579111)
- [Air Pollutants results in increased abundance of [Ozone co-treated with Soot]] which results in increased expression of TCEAL9 mRNA (PMID 34911549)
- [Air Pollutants results in increased abundance of Ozone] which results in increased expression of TCEAL9 mRNA (PMID 34911549)
- [Air Pollutants results in increased abundance of Ozone] which results in increased expression of TCERG1L mRNA (PMID 27106289)
- [Air Pollutants results in increased abundance of Particulate Matter] which affects the expression of TCERG1L mRNA (PMID 32636363)
- [Air Pollutants results in increased abundance of Ozone] which results in decreased expression of TCF15 mRNA (PMID 27106289)
- [Air Pollutants results in increased abundance of [Ozone co-treated with Soot]] which results in increased expression of TCF19 mRNA (PMID 34911549)
- [Air Pollutants results in increased abundance of Ozone] which results in increased expression of TCF19 mRNA (PMID 27106289, 34911549)
- [Air Pollutants results in increased abundance of [Ozone co-treated with Soot]] which results in decreased expression of TCF21 mRNA (PMID 34911549)
- [Air Pollutants results in increased abundance of Ozone] which results in decreased expression of TCF21 mRNA (PMID 34911549)
- [Air Pollutants results in increased abundance of [Ozone co-treated with Soot]] which results in decreased expression of TCF23 mRNA (PMID 34911549)
- [Air Pollutants results in increased abundance of Ozone] which results in decreased expression of TCF23 mRNA (PMID 27106289)
- [Air Pollutants results in increased abundance of Ozone] which results in increased expression of TCF23 mRNA (PMID 34911549)
- [Air Pollutants results in increased abundance of Particulate Matter] which results in increased expression of TCF23 mRNA (PMID 39002939)
- [Air Pollutants results in increased abundance of Ozone] which results in decreased expression of TCF4 mRNA (PMID 34911549)
- [Air Pollutants results in increased abundance of [Ozone co-treated with Soot]] which results in decreased expression of TCF7 mRNA (PMID 34911549)
- [Air Pollutants results in increased abundance of Particulate Matter] which results in increased expression of TCF7L2 mRNA (PMID 32579111, 39180775)
- [Air Pollutants results in increased abundance of [Ozone co-treated with Soot]] which results in decreased expression of TCIM mRNA (PMID 34911549)
- [Air Pollutants results in increased abundance of Ozone] which results in decreased expression of TCIM mRNA (PMID 34911549)
- [Air Pollutants results in increased abundance of [Ozone co-treated with Soot]] which results in decreased expression of TCN2 mRNA (PMID 34911549)
- [Air Pollutants results in increased abundance of Particulate Matter] which results in increased expression of TCOF1 mRNA (PMID 32579111, 34356074)
- [Air Pollutants results in increased abundance of [Ozone co-treated with Soot]] which results in increased expression of TCP1 mRNA (PMID 34911549)
- [Air Pollutants results in increased abundance of Ozone] which results in decreased expression of TCP11L2 mRNA (PMID 27106289)
- [Air Pollutants results in increased abundance of Particulate Matter] which results in increased expression of TCTN1 mRNA (PMID 32579111)
- [Air Pollutants results in increased abundance of Particulate Matter] which results in increased expression of TCTN2 mRNA (PMID 29883952)
- [Air Pollutants results in increased abundance of Ozone] which results in increased expression of TCTN3 mRNA (PMID 27106289)
- [Air Pollutants results in increased abundance of Particulate Matter] which results in increased expression of TDP1 mRNA (PMID 32579111)
- [Air Pollutants results in increased abundance of Particulate Matter] which results in increased expression of TDP2 mRNA (PMID 32579111)
- [Air Pollutants results in increased abundance of Particulate Matter] which results in increased expression of TDRD1 mRNA (PMID 29883952)
- [Air Pollutants results in increased abundance of [Ozone co-treated with Soot]] which results in decreased expression of TDRP mRNA (PMID 34911549)
- [Air Pollutants results in increased abundance of Particulate Matter] which results in increased expression of TEAD4 mRNA (PMID 32780721, 34356074)
- [Air Pollutants results in increased abundance of [Ozone co-treated with Soot]] which results in decreased expression of TEC mRNA (PMID 34911549)
- [Air Pollutants results in increased abundance of [Ozone co-treated with Soot]] which results in decreased expression of TECPR1 mRNA (PMID 34911549)
- [Air Pollutants results in increased abundance of Ozone] which results in decreased expression of TECPR1 mRNA (PMID 34911549)
- [Air Pollutants results in increased abundance of Particulate Matter] which results in increased expression of TECPR1 mRNA (PMID 32579111)
- [Air Pollutants results in increased abundance of Particulate Matter] which results in increased expression of TECPR2 mRNA (PMID 32579111)
- [Air Pollutants results in increased abundance of [Ozone co-treated with Soot]] which results in increased expression of TEDC1 mRNA (PMID 34911549)
- [Air Pollutants results in increased abundance of Ozone] which results in increased expression of TEDC1 mRNA (PMID 34911549)
- [[Air Pollutants results in increased abundance of Particulate Matter] which co-treated with Ovalbumin] results in increased expression of TEDDM3 mRNA (PMID 32846909)
- [Air Pollutants results in increased abundance of Particulate Matter] which results in increased expression of TEF mRNA (PMID 32579111)
- [Air Pollutants results in increased abundance of [Ozone co-treated with Soot]] which results in decreased expression of TEK mRNA (PMID 34911549)
- [Air Pollutants results in increased abundance of Ozone] which results in decreased expression of TEK mRNA (PMID 34911549)
- [Air Pollutants results in increased abundance of Particulate Matter] which results in decreased expression of TEK mRNA (PMID 34356074)
- [Air Pollutants results in increased abundance of [Ozone co-treated with Soot]] which results in increased expression of TEKT1 mRNA (PMID 34911549)
- [Air Pollutants results in increased abundance of [Ozone co-treated with Soot]] which results in increased expression of TEKT4 mRNA (PMID 34911549)
- [Air Pollutants results in increased abundance of [Ozone co-treated with Soot]] which results in decreased expression of TENT5A mRNA (PMID 34911549)
- [Air Pollutants results in increased abundance of [Ozone co-treated with Soot]] which results in decreased expression of TENT5C mRNA (PMID 34911549)
- [Air Pollutants results in increased abundance of Ozone] which results in decreased expression of TENT5C mRNA (PMID 34911549)
- [Air Pollutants results in increased abundance of Soot] which results in increased expression of TENT5C mRNA (PMID 34911549)
- [Air Pollutants results in increased abundance of [Ozone co-treated with Soot]] which results in increased expression of TES mRNA (PMID 34911549)
- [Air Pollutants results in increased abundance of Ozone] which results in increased expression of TES mRNA (PMID 34911549)
- [Air Pollutants results in increased abundance of [Ozone co-treated with Soot]] which results in increased expression of TESMIN mRNA (PMID 34911549)
- [Air Pollutants results in increased abundance of Ozone] which results in increased expression of TESMIN mRNA (PMID 34911549)
- [Air Pollutants results in increased abundance of [Ozone co-treated with Soot]] which results in decreased expression of TESPA1 mRNA (PMID 34911549)
- [Air Pollutants results in increased abundance of [Ozone co-treated with Soot]] which results in decreased expression of TET1 mRNA (PMID 34911549)
- [Air Pollutants results in increased abundance of Particulate Matter] which results in increased expression of TET3 mRNA (PMID 32579111)
- [Air Pollutants results in increased abundance of Ozone] which results in decreased expression of TEX11 mRNA (PMID 27106289)
- [Air Pollutants results in increased abundance of Ozone] which results in decreased expression of TEX14 mRNA (PMID 27106289)
- [Air Pollutants results in increased abundance of [Ozone co-treated with Soot]] which results in increased expression of TEX15 mRNA (PMID 34911549)
- [Air Pollutants results in increased abundance of Ozone] which results in increased expression of TEX15 mRNA (PMID 34911549)
- [Air Pollutants results in increased abundance of [Ozone co-treated with Soot]] which results in increased expression of TEX30 mRNA (PMID 34911549)
- [Air Pollutants results in increased abundance of Particulate Matter] which results in increased expression of TFAM mRNA (PMID 32579111)
- [Air Pollutants results in increased abundance of Particulate Matter] which results in decreased expression of TFAP4 mRNA (PMID 36008994)
- [Air Pollutants results in increased abundance of Particulate Matter] which results in increased expression of TFB2M mRNA (PMID 32579111)
- [Air Pollutants results in increased abundance of [Ozone co-treated with Soot]] which results in decreased expression of TFCP2L1 mRNA (PMID 34911549)
- [Air Pollutants results in increased abundance of Particulate Matter] which results in decreased expression of TFDP2 mRNA (PMID 36008994)
- [Air Pollutants results in increased abundance of Particulate Matter] which results in decreased expression of TFEC mRNA (PMID 29883952)
- [[Air Pollutants results in increased abundance of Particulate Matter] which co-treated with Ovalbumin] results in increased expression of TFF2 mRNA (PMID 36068749)
- [Air Pollutants results in increased abundance of [Ozone co-treated with Soot]] which results in decreased expression of TFPI mRNA (PMID 34911549)
- [Air Pollutants results in increased abundance of [Ozone co-treated with Soot]] which results in increased expression of TFPI2 mRNA (PMID 34911549)
- [Air Pollutants results in increased abundance of Ozone] which results in increased expression of TFPI2 mRNA (PMID 27106289)
- [Air Pollutants results in increased abundance of [Ozone co-treated with Soot]] which results in decreased expression of TFPT mRNA (PMID 34911549)
- [Air Pollutants results in increased abundance of Ozone] which results in decreased expression of TFPT mRNA (PMID 34911549)
- [Air Pollutants results in increased abundance of [Ozone co-treated with Soot]] which results in increased expression of TFRC mRNA (PMID 34911549)
- [Air Pollutants results in increased abundance of Ozone] which results in increased expression of TFRC mRNA (PMID 34911549)
- [Air Pollutants results in increased abundance of Particulate Matter] which results in increased expression of TFRC protein (PMID 35608139)
- [Air Pollutants results in increased abundance of Particulate Matter] which results in increased expression of TGFB1 mRNA (PMID 29753072, 32780721, 35795853)
- [Air Pollutants results in increased abundance of Particulate Matter] which results in increased expression of TGFB1 protein (PMID 33780121, 35795853)
- salvianolic acid B inhibits the reaction [[Air Pollutants results in increased abundance of Particulate Matter] which results in increased expression of TGFB1 mRNA] (PMID 35795853)
- salvianolic acid B inhibits the reaction [[Air Pollutants results in increased abundance of Particulate Matter] which results in increased expression of TGFB1 protein] (PMID 35795853)
- ST2825 inhibits the reaction [[Air Pollutants results in increased abundance of Particulate Matter] which results in increased expression of TGFB1 mRNA] (PMID 35795853)
- ST2825 inhibits the reaction [[Air Pollutants results in increased abundance of Particulate Matter] which results in increased expression of TGFB1 protein] (PMID 35795853)
- [Air Pollutants results in increased abundance of Ozone] which results in decreased expression of TGFB2 mRNA (PMID 27106289)
- [Air Pollutants results in increased abundance of Ozone] which results in increased expression of TGFB2 protein (PMID 23019345)
- [Air Pollutants results in increased abundance of Particulate Matter] which results in decreased expression of TGFB2 mRNA (PMID 34356074)
- [Air Pollutants results in increased abundance of Particulate Matter] which results in increased expression of TGFB2 mRNA (PMID 32636363)
- [Air Pollutants results in increased abundance of [Ozone co-treated with Soot]] which results in increased expression of TGFBI mRNA (PMID 34911549)
- [Air Pollutants results in increased abundance of Ozone] which results in increased expression of TGFBI mRNA (PMID 34911549)
- [Air Pollutants results in increased abundance of Soot] which results in increased expression of TGFBI mRNA (PMID 34911549)
- [Air Pollutants results in increased abundance of Particulate Matter] which results in increased expression of TGFBR1 mRNA (PMID 32579111)
- [Air Pollutants results in increased abundance of Ozone] which results in increased expression of TGFBR2 mRNA (PMID 34911549)
- [Air Pollutants results in increased abundance of [Ozone co-treated with Soot]] which results in decreased expression of TGFBR3 mRNA (PMID 34911549)
- [Air Pollutants results in increased abundance of Ozone] which results in decreased expression of TGFBR3 mRNA (PMID 34911549)
- [Air Pollutants results in increased abundance of [Ozone co-treated with Soot]] which results in increased expression of TGIF1 mRNA (PMID 34911549)
- [Air Pollutants results in increased abundance of [Ozone co-treated with Soot]] which results in increased expression of TGM1 mRNA (PMID 34911549)
- [Air Pollutants results in increased abundance of Ozone] which results in increased expression of TGM1 mRNA (PMID 27106289, 34911549)
- [Air Pollutants results in increased abundance of Particulate Matter] which results in decreased expression of TGM1 mRNA (PMID 29883952)
- [Air Pollutants results in increased abundance of Ozone] which results in decreased expression of TGM4 mRNA (PMID 27106289)
- [Air Pollutants results in increased abundance of Ozone] which results in increased expression of TGOLN1 mRNA (PMID 34911549)
- [Air Pollutants results in increased abundance of [Ozone co-treated with Soot]] which results in increased expression of TGTP1 mRNA (PMID 34911549)
- [Air Pollutants results in increased abundance of Ozone] which results in increased expression of TGTP1 mRNA (PMID 34911549)
- [Air Pollutants results in increased abundance of [Ozone co-treated with Soot]] which results in decreased expression of TGTP2 mRNA (PMID 34911549)
- [Air Pollutants results in increased abundance of [Ozone co-treated with Soot]] which results in decreased expression of THAP3 mRNA (PMID 34911549)
- [Air Pollutants results in increased abundance of Ozone] which results in decreased expression of THAP3 mRNA (PMID 34911549)
- [Air Pollutants results in increased abundance of [Ozone co-treated with Soot]] which results in decreased expression of THBD mRNA (PMID 34911549)
- [Air Pollutants results in increased abundance of Ozone] which results in decreased expression of THBD mRNA (PMID 34911549)
- [Air Pollutants results in increased abundance of [Ozone co-treated with Soot]] which results in increased expression of THBS1 mRNA (PMID 34911549)
- [Air Pollutants results in increased abundance of Particulate Matter] which results in decreased expression of THBS1 mRNA (PMID 32780721)
- [Air Pollutants results in increased abundance of Ozone] which results in decreased expression of THBS3 mRNA (PMID 27106289, 34911549)
- [Air Pollutants results in increased abundance of Ozone] which results in increased expression of THBS4 mRNA (PMID 27106289)
- [Air Pollutants results in increased abundance of [Ozone co-treated with Soot]] which results in decreased expression of THEMIS mRNA (PMID 34911549)
- [Air Pollutants results in increased abundance of [Ozone co-treated with Soot]] which results in decreased expression of THEMIS2 mRNA (PMID 34911549)
- [Air Pollutants results in increased abundance of Soot] which results in increased expression of THEMIS2 mRNA (PMID 34911549)
- [Air Pollutants results in increased abundance of [Ozone co-treated with Soot]] which results in increased expression of THOC7 mRNA (PMID 34911549)
- [Air Pollutants results in increased abundance of Ozone] which results in increased expression of THOC7 mRNA (PMID 34911549)
- [Air Pollutants results in increased abundance of Particulate Matter] which results in increased expression of THOC7 mRNA (PMID 32579111)
- [Air Pollutants results in increased abundance of [Ozone co-treated with Soot]] which results in increased expression of THOP1 mRNA (PMID 34911549)
- [Air Pollutants results in increased abundance of Particulate Matter] which results in increased expression of THOP1 mRNA (PMID 32579111)
- [Air Pollutants results in increased abundance of [Ozone co-treated with Soot]] which results in decreased expression of THRA mRNA (PMID 34911549)
- [Air Pollutants results in increased abundance of Ozone] which results in decreased expression of THRA mRNA (PMID 34911549)
- [Air Pollutants results in increased abundance of Ozone] which results in decreased expression of THRAP3 mRNA (PMID 24381131)
- [Air Pollutants results in increased abundance of [Ozone co-treated with Soot]] which results in decreased expression of THRB mRNA (PMID 34911549)
- [Air Pollutants results in increased abundance of Ozone] which results in decreased expression of THRB mRNA (PMID 34911549)
- [Air Pollutants results in increased abundance of [Ozone co-treated with Soot]] which results in decreased expression of THRSP mRNA (PMID 34911549)
- [Air Pollutants results in increased abundance of Ozone] which results in decreased expression of THRSP mRNA (PMID 34911549)
- [Air Pollutants results in increased abundance of Particulate Matter] which results in decreased expression of THRSP mRNA (PMID 29883952)
- [Air Pollutants results in increased abundance of Particulate Matter] which results in increased expression of THRSP mRNA (PMID 32846909)
- [Air Pollutants results in increased abundance of [Ozone co-treated with Soot]] which results in decreased expression of THSD1 mRNA (PMID 34911549)
- [Air Pollutants results in increased abundance of Ozone] which results in decreased expression of THSD1 mRNA (PMID 34911549)
- [Air Pollutants results in increased abundance of Particulate Matter] which results in increased expression of THSD1 mRNA (PMID 29883952)
- [Air Pollutants results in increased abundance of [Ozone co-treated with Soot]] which results in decreased expression of THUMPD2 mRNA (PMID 34911549)
- [Air Pollutants results in increased abundance of [Ozone co-treated with Soot]] which results in decreased expression of THY1 mRNA (PMID 34911549)
- [Air Pollutants results in increased abundance of Ozone] which results in decreased expression of THY1 mRNA (PMID 34911549)
- [Air Pollutants results in increased abundance of [Ozone co-treated with Soot]] which results in increased expression of THYN1 mRNA (PMID 34911549)
- [Air Pollutants results in increased abundance of Particulate Matter] which results in increased expression of TIAM2 mRNA (PMID 34356074)
- [Air Pollutants results in increased abundance of [Ozone co-treated with Soot]] which results in increased expression of TICRR mRNA (PMID 34911549)
- [Air Pollutants results in increased abundance of Ozone] which results in increased expression of TICRR mRNA (PMID 34911549)
- [Air Pollutants results in increased abundance of Particulate Matter] which results in decreased expression of TICRR mRNA (PMID 36008994)
- [Air Pollutants results in increased abundance of [Ozone co-treated with Soot]] which results in decreased expression of TIE1 mRNA (PMID 34911549)
- [Air Pollutants results in increased abundance of Ozone] which results in decreased expression of TIE1 mRNA (PMID 34911549)
- [Air Pollutants results in increased abundance of Particulate Matter] which results in increased expression of TIFA mRNA (PMID 32579111)
- [Air Pollutants results in increased abundance of Particulate Matter] which results in decreased expression of TIFAB mRNA (PMID 36008994)
- [Air Pollutants results in increased abundance of Particulate Matter] which results in increased expression of TIGD2 mRNA (PMID 32579111)
- [Air Pollutants results in increased abundance of [Ozone co-treated with Soot]] which results in increased expression of TIMELESS mRNA (PMID 34911549)
- [Air Pollutants results in increased abundance of Ozone] which results in increased expression of TIMELESS mRNA (PMID 27106289)
- [Air Pollutants results in increased abundance of [Ozone co-treated with Soot]] which results in increased expression of TIMM10 mRNA (PMID 34911549)
- [Air Pollutants results in increased abundance of Soot] which results in decreased expression of TIMM10B mRNA (PMID 34911549)
- [Air Pollutants results in increased abundance of [Ozone co-treated with Soot]] which results in increased expression of TIMM8A1 mRNA (PMID 34911549)
- [Air Pollutants results in increased abundance of Particulate Matter] which results in increased expression of TIMM8A1 mRNA (PMID 32579111)
- [Air Pollutants results in increased abundance of [Ozone co-treated with Soot]] which results in increased expression of TIMM9 mRNA (PMID 34911549)
- [Air Pollutants results in increased abundance of [Ozone co-treated with Soot]] which results in increased expression of TIMP1 mRNA (PMID 34911549)
- [Air Pollutants results in increased abundance of Ozone] which results in increased expression of TIMP1 mRNA (PMID 24381131, 27106289)
- [[Air Pollutants results in increased abundance of Particulate Matter] which co-treated with Ovalbumin] results in increased expression of TIMP1 mRNA (PMID 32846909)
- [Air Pollutants results in increased abundance of Particulate Matter] which results in increased expression of TIMP1 mRNA (PMID 34356074)
- [Air Pollutants results in increased abundance of [Ozone co-treated with Soot]] which results in decreased expression of TINAG mRNA (PMID 34911549)
- [Air Pollutants results in increased abundance of Ozone] which results in decreased expression of TINAG mRNA (PMID 34911549)
- [Air Pollutants results in increased abundance of [Ozone co-treated with Soot]] which affects the expression of TINAGL1 mRNA (PMID 34911549)
- [Air Pollutants results in increased abundance of Particulate Matter] which results in increased expression of TINAGL1 mRNA (PMID 34356074)
- [Air Pollutants results in increased abundance of [Ozone co-treated with Soot]] which results in increased expression of TINF2 mRNA (PMID 34911549)
- [Air Pollutants results in increased abundance of Ozone] which results in increased expression of TINF2 mRNA (PMID 34911549)
- [Air Pollutants results in increased abundance of [Ozone co-treated with Soot]] which results in increased expression of TIPIN mRNA (PMID 34911549)
- [Air Pollutants results in increased abundance of Ozone] which results in increased expression of TIPIN mRNA (PMID 34911549)
- [Air Pollutants results in increased abundance of Particulate Matter] which results in decreased expression of TJP1 protein (PMID 39979029)
- [Air Pollutants results in increased abundance of Particulate Matter] which results in increased expression of TJP2 mRNA (PMID 29883952)
- [Air Pollutants results in increased abundance of [Ozone co-treated with Soot]] which results in increased expression of TK1 mRNA (PMID 34911549)
- [Air Pollutants results in increased abundance of Ozone] which results in increased expression of TK1 mRNA (PMID 27106289, 34911549)
- [Air Pollutants results in increased abundance of Ozone] which results in decreased expression of TKFC mRNA (PMID 34911549)
- [Air Pollutants results in increased abundance of Particulate Matter] which results in increased expression of TKFC mRNA (PMID 32579111)
- [Air Pollutants results in increased abundance of Particulate Matter] which results in increased expression of TLCD3B mRNA (PMID 32579111)
- [Air Pollutants results in increased abundance of [Ozone co-treated with Soot]] which results in increased expression of TLCD4 mRNA (PMID 34911549)
- [Air Pollutants results in increased abundance of Ozone] which results in increased expression of TLCD4 mRNA (PMID 34911549)
- [Air Pollutants results in increased abundance of [Ozone co-treated with Soot]] which results in decreased expression of TLCD5 mRNA (PMID 34911549)
- [Air Pollutants results in increased abundance of Particulate Matter] which results in increased expression of TLE2 mRNA (PMID 32579111)
- [Air Pollutants results in increased abundance of Particulate Matter] which results in increased expression of TLE3 mRNA (PMID 32579111)
- [Air Pollutants results in increased abundance of Ozone] which results in decreased expression of TLR1 mRNA (PMID 34911549)
- [Air Pollutants results in increased abundance of Particulate Matter] which results in increased expression of TLR1 mRNA (PMID 20932730)
- Polyphenols inhibits the reaction [[Air Pollutants results in increased abundance of Particulate Matter] which results in increased expression of TLR1 mRNA] (PMID 20932730)
- [Air Pollutants results in increased abundance of [Ozone co-treated with Soot]] which results in decreased expression of TLR12 mRNA (PMID 34911549)
- [Air Pollutants results in increased abundance of Ozone] which results in decreased expression of TLR12 mRNA (PMID 34911549)
- [Air Pollutants results in increased abundance of Particulate Matter] which results in decreased expression of TLR13 mRNA (PMID 29883952, 36008994)
- [Air Pollutants results in increased abundance of Soot] which results in increased expression of TLR13 mRNA (PMID 34911549)
- [Air Pollutants results in increased abundance of [Ozone co-treated with Soot]] which results in increased expression of TLR2 mRNA (PMID 34911549)
- [Air Pollutants results in increased abundance of Ozone] which results in increased expression of TLR2 mRNA (PMID 34911549)
- [Air Pollutants results in increased abundance of Particulate Matter] which results in increased expression of TLR3 mRNA (PMID 20932730)
- TLR3 protein affects the susceptibility to [Air Pollutants results in increased abundance of Particulate Matter] (PMID 35247710)
- [Air Pollutants results in increased abundance of Particulate Matter] which results in decreased expression of TLR4 mRNA (PMID 32004873)
- [Air Pollutants results in increased abundance of Particulate Matter] which results in increased expression of TLR4 mRNA (PMID 35795853)
- [Air Pollutants results in increased abundance of Particulate Matter] which results in increased expression of TLR4 protein (PMID 35795853, 39979029)
